POLR2D (Homo sapiens): relations recorded in Comparative Toxicogenomics Database
This database curates links between chemicals and genes. Its gene-to-gene pairs are inferred by rule, often only because both genes are linked to the same chemical, so the cited papers may not show a direct effect.

POLR2D is affected by CGP 52608 [PMID 28238834]; N,N,N',N'-tetrakis(2-pyridylmethyl)ethylenediamine [PMID 12756304]; aflatoxin B1 [PMID 22100608]; all-trans-retinoic acid [PMID 7501971, 17851529, 22879880, 33167477]; benzo[a]pyrene [PMID 27901495]; bisphenol A [PMID 29275510, 33670352]; copper(II) sulfate [PMID 19549813]; coumestrol [PMID 19167446]; cylindrospermopsin [PMID 24921660]; nickel atom [PMID 25583101]; ozone [PMID 35430440]; paracetamol [PMID 21420995, 33387578]; valproic acid [PMID 25979313]; zoledronic acid [PMID 20977926].
POLR2D is in a complex with RORA.